MNXR169902: octanoyl-CoA:2-O-[alpha-D-glucopyranosyl-(1->6)-alpha-D-glucopyranosyl]-D-glycerate octanoyltransferase

Reaction: octanoyl-CoA + (2R)-2-O-[alpha-D-glucopyranosyl-(1->6)-alpha-D-glucopyranosyl-(1->2)]-glycerate = CoA + (2R)-2-O-[6-O-octanoyl-alpha-D-glucopyranosyl-(1->6)-alpha-D-glucopyranosyl-(1->2)]-glycerate
Mass and charge balanced.
Compounds:
- octanoyl-CoA (MNXM1093479; chebi:57386), C29H46N7O17P3S, charge -4, SMILES CCCCCCCC(=O)SCCNC(=O)CCNC(=O)[C@H](O)C(C)(C)COP(=O)([O-])OP(=O)([O-])OC[C@H]1O[C@@H](N2C=NC3=C2N=CN=C3N)[C@H](O)[C@@H]1OP(=O)([O-])[O-]
- (2R)-2-O-[alpha-D-glucopyranosyl-(1->6)-alpha-D-glucopyranosyl-(1->2)]-glycerate (MNXM745055; chebi:136742), C15H25O14, charge -1, SMILES O=C([O-])[C@@H](CO)O[C@H]1O[C@H](CO[C@H]2O[C@H](CO)[C@@H](O)[C@H](O)[C@H]2O)[C@@H](O)[C@H](O)[C@H]1O
- CoA (MNXM727276; chebi:57287), C21H32N7O16P3S, charge -4, SMILES CC(C)(COP(=O)([O-])OP(=O)([O-])OC[C@H]1O[C@@H](N2C=NC3=C2N=CN=C3N)[C@H](O)[C@@H]1OP(=O)([O-])[O-])[C@@H](O)C(=O)NCCC(=O)NCCS
- (2R)-2-O-[6-O-octanoyl-alpha-D-glucopyranosyl-(1->6)-alpha-D-glucopyranosyl-(1->2)]-glycerate (MNXM745056; chebi:136743), C23H39O15, charge -1, SMILES CCCCCCCC(=O)OC[C@H]1O[C@H](OC[C@H]2O[C@H](O[C@H](CO)C(=O)[O-])[C@H](O)[C@@H](O)[C@@H]2O)[C@H](O)[C@@H](O)[C@@H]1O
EC numbers: 2.3.1.273 (diglucosylglycerate octanoyltransferase)

The same reaction in each source database:
- KEGG R12159 (octanoyl-CoA:2-O-[alpha-D-glucopyranosyl-(1->6)-alpha-D-glucopyranosyl]-D-glycerate octanoyltransferase): Octanoyl-CoA + 2-O-[alpha-D-Glucopyranosyl-(1->6)-alpha-D-glucopyranosyl]-D-glycerate <=> CoA + 2-O-[6-O-Octanoyl-alpha-D-glucopyranosyl-(1->6)-alpha-D-glucopyranosyl]-D-glycerate
- MetaCyc RXN-19396: octanoyl-CoA + 2-O-[alpha-D-glucopyranosyl-(1->6)-alpha-D-glucopyranosyl]-D-glycerate => 2-O-[6-O-octanoyl-alpha-D-glucopyranosyl-(1->6)-(alpha-D-glucopyranosyl]-D-glycerate + coenzyme A
- Rhea 52640: (2R)-2-O-[alpha-D-glucopyranosyl-(1->6)-alpha-D-glucopyranosyl-(1->2)]-glycerate + octanoyl-CoA = (2R)-2-O-[6-O-octanoyl-alpha-D-glucopyranosyl-(1->6)-alpha-D-glucopyranosyl-(1->2)]-glycerate + CoA
- ModelSEED rxn47971: Octanoyl-CoA + alpha-D-glucopyranosyl-(1->6)-2-O-(alpha-D-glucopyranosyl)-D-glycerate = CoA + 6-O-octanoyl-alpha-D-glucopyranosyl-(1->6)-2-O-(alpha-D-glucopyranosyl)-D-glycerate
